Complex: SNARE complex (Stx1a, Snap25, Cplx2, Vamp2)
Species: Rattus norvegicus
Database: CORUM
Description: SNARE (N-ethylmaleimide-sensitive factor attachment protein receptor) complexes are responsible for membrane fusion in the secretory pathway.
Synonyms: Complexin II complex
Functions: receptor regulator activity; vesicle fusion; synaptic vesicle transport; synaptic vesicle exocytosis; receptor binding
Cell line: brain
Purification: coimmunoprecipitation
Reference: PMID 7553862

Subunits (4):
- Cplx2 (complexin 2): Complexin-2
- Snap25 (synaptosome associated protein 25): Synaptosomal-associated protein 25
- Stx1a (syntaxin 1A): Syntaxin-1A
- Vamp2 (vesicle-associated membrane protein 2): Vesicle-associated membrane protein 2
